Pathway: 1-deoxy-D-xylulose 5-phosphate biosynthesis
Organism: Clostridium novyi (strain NT)

Class: Metabolic intermediate biosynthesis

Sub-pathway: 1-deoxy-D-xylulose 5-phosphate from D-glyceraldehyde 3-phosphate and pyruvate
Step 1 of 1: 1-deoxy-D-xylulose-5-phosphate synthase, gene dxs (NT01CX_1983), UniProt A0Q0A4, EC 2.2.1.7
  D-glyceraldehyde 3-phosphate + pyruvate + H(+) = 1-deoxy-D-xylulose 5-phosphate + CO2 [RHEA:12605]
  Cofactors: Mg(2+), thiamine diphosphate
  Function: Catalyzes the acyloin condensation reaction between C atoms 2 and 3 of pyruvate and glyceraldehyde 3-phosphate to yield 1-deoxy-D-xylulose-5-phosphate (DXP).
  Evidence for the pathway: by sequence model
